Reaction: octadecanoyl-CoA [side 1] + diphosphate [side 1] + AMP [side 1] = octadecanoate [side 2] + ATP [side 1] + CoA [side 1]
Mass and charge balanced. Transport between compartments.
Compounds:
- octadecanoyl-CoA (MNXM1104352; chebi:57394), C39H66N7O17P3S, charge -4, SMILES CCCCCCCCCCCCCCCCCC(=O)SCCNC(=O)CCNC(=O)[C@H](O)C(C)(C)COP(=O)([O-])OP(=O)([O-])OC[C@H]1O[C@@H](N2C=NC3=C2N=CN=C3N)[C@H](O)[C@@H]1OP(=O)([O-])[O-]
- diphosphate (MNXM11; chebi:33019), HO7P2, charge -3, SMILES [H]OP(=O)([O-])OP(=O)([O-])[O-]
- AMP (MNXM728294; chebi:456215), C10H12N5O7P, charge -2, SMILES NC1=NC=NC2=C1N=CN2[C@@H]1O[C@H](COP(=O)([O-])[O-])[C@@H](O)[C@H]1O
- octadecanoate (MNXM236; chebi:25629), C18H35O2, charge -1, SMILES CCCCCCCCCCCCCCCCCC(=O)[O-]
- ATP (MNXM3; chebi:30616), C10H12N5O13P3, charge -4, SMILES NC1=NC=NC2=C1N=CN2[C@@H]1O[C@H](COP(=O)([O-])OP(=O)([O-])OP(=O)([O-])[O-])[C@@H](O)[C@H]1O
- CoA (MNXM727276; chebi:57287), C21H32N7O16P3S, charge -4, SMILES CC(C)(COP(=O)([O-])OP(=O)([O-])OC[C@H]1O[C@@H](N2C=NC3=C2N=CN=C3N)[C@H](O)[C@@H]1OP(=O)([O-])[O-])[C@@H](O)C(=O)NCCC(=O)NCCS

The same reaction in each source database:
- BiGG: AMP C10H12N5O7P [cytosol] + Diphosphate [cytosol] + Stearoyl-CoA (n-C18:0CoA) [cytosol] = ATP C10H12N5O13P3 [cytosol] + Coenzyme A [cytosol] + Octadecanoate (n-C18:0) [extracellular]
- ModelSEED: ATP [inside] + CoA [inside] + ocdca [outside] = PPi [inside] + AMP [inside] + H+ [outside] + strcoa [inside]
- VMH: ATP [cytosol] + Coenzyme A [cytosol] + octadecanoate (n-C18:0) [extracellular] => AMP [cytosol] + Diphosphate [cytosol] + Stearoyl-CoA (n-C18:0CoA) [cytosol]

Names: Uptake of octadecanoate (n-C18:0) by the enterocytes; fatty-acid-CoA ligase (octadecanoate transport via vectoral Co-A coupling); FACOAL180t2pp; long-chain-fatty-acid--CoA ligase
EC numbers: 6.2.1.3 (long-chain-fatty-acid--CoA ligase)
Source identifiers: BiGG OCDCAFATPc, ModelSEED rxn08454, VMH OCDCAFATPc
MetaNetX MNXR188563
